Curated chemical-gene interactions, Comparative Toxicogenomics Database
Organism: Rattus norvegicus

The compound results in decreased activity of protein:
- Kcnn2 (PMID 10696100)

Interactions in context:
- the compound inhibits the reaction [Acetylcholine binds to and results in increased activity of [CHRNB2 protein binds to CHRNA2 protein]] (PMID 7808438)
- the compound promotes the reaction [Acetylcholine binds to and results in increased activity of [CHRNB4 protein binds to CHRNA2 protein]] (PMID 7808438)
- the compound inhibits the reaction [Acetylcholine binds to and results in increased activity of [CHRNB2 protein binds to CHRNA3 protein]] (PMID 7808438)
- the compound promotes the reaction [Acetylcholine binds to and results in increased activity of [CHRNB4 protein binds to CHRNA3 protein]] (PMID 7808438)
- the compound results in decreased activity of [CHRNA3 protein binds to CHRNB4 protein] (PMID 9687574)
- the compound inhibits the reaction [Isoflurophate results in increased expression of XDH protein alternative form] (PMID 9789800)

Effects on cell and tissue processes:
- the compound inhibits the reaction [Nicotine inhibits the reaction [Tunicamycin results in increased apoptotic process]], in PC12 Cells (PMID 15488331)
- [the compound results in increased positive regulation of mast cell activation] which results in increased secretion of Histamine, in Peritoneum, Mast Cells, Cells, Cultured (PMID 31993675)

Compound: Tubocurarine (MeSH D014403)
